# TTC9C
Organism: Homo sapiens
Identifier: Q8N5M4
Protein name: Tetratricopeptide repeat protein 9C

Regulation collected from pathway and interaction resources:
- FOXP3 (Forkhead box protein P3) regulates transcription of TTC9C [HTRIdb; PMID 20554955]
- Binding partners, no direction known: SKP1 [HINT, HuRI, IntAct; PMID 26496610, 33961781, 25416956, 32296183]

Intercellular roles and location: intracellular